# Egfr (epidermal growth factor receptor)

Organism: Mus musculus
Source: PhosphoSitePlus regulatory sites

Modified sites with a known effect (9):
- Y270 phosphorylation: TCPPLMLyNPTTYQM | domain Furin-like | function: molecular association, regulation | protein binding: EGFR (induced) | PMID 15016810
- Y871 phosphorylation: LGAEEKEyHAEGGKV | domain PK_Tyr_Ser-Thr | process: carcinogenesis, induced; cell motility, induced; transcription, induced; signaling pathway regulation | PMID 18255094; 23652203; 36385375
- Y1018 phosphorylation: DVVDADEyLIPQQGF | process: apoptosis, inhibited | PMID 16123117
- Y1069 phosphorylation: EDAFLQRySSDPTGA | function: protein degradation; molecular association, regulation; phosphorylation | process: cell motility, altered; apoptosis, inhibited | protein binding: CBL (induced) | note: promotes phosphorylation of Cbl | PMID 10635327; 16123117; 17139251
- S1070 phosphorylation: DAFLQRYsSDPTGAV | process: carcinogenesis, induced | PMID 36624189
- S1071 phosphorylation: AFLQRYSsDPTGAVT | process: carcinogenesis, induced | PMID 36624189
- Y1092 phosphorylation: AFLPVPEyVNQSVPK | function: activity, induced; molecular association, regulation; enzymatic activity, induced; phosphorylation | process: carcinogenesis, induced; carcinogenesis, altered; cell motility, induced; transcription, altered; signaling pathway regulation; cell growth, induced; cell differentiation, induced; apoptosis, inhibited; transcription, inhibited | protein binding: MUC4 (induced) | PMID 16123117; 21857648; 32197276; 34520454; 34610301; 34620174; 36323264; 36385375; 36624189
- Y1172 phosphorylation: MSLDNPDyQQDFFPK | function: enzymatic activity, induced | PMID 16902180
- Y1197 phosphorylation: PTAENAEyLRVAPPS | process: carcinogenesis, induced; cell motility, induced; cell growth, induced; apoptosis, inhibited; transcription, inhibited; signaling pathway regulation | PMID 16123117; 23652203; 34620174; 36054194; 36323264; 36385375

Protein type: EC 2.7.10.1; KINASE; Kinase, protein; Membrane protein, integral; Oncoprotein; Protein kinase, TK; Protein kinase, tyrosine (receptor)
UniProt: Q01279
